Participants:
- 4beta-hydroxycholesterol [4β-hydroxycholesterol]: CHEBI:85778; formula C27H46O2, charge 0; SMILES CC(C)CCC[C@@H](C)[C@H]1CC[C@H]2[C@@H]3CC=C4[C@@H](O)[C@@H](O)CC[C@]4(C)[C@H]3CC[C@]12C
- reduced [NADPH--hemoprotein reductase]: GENERIC:11964; reactive part FMNH2 (CHEBI:57618)
- O2 [dioxygen]: CHEBI:15379; formula O2, charge 0; SMILES O=O
- 4beta,24S-dihydroxycholesterol [4β,24S-dihydroxycholesterol]: CHEBI:86087; formula C27H46O3, charge 0; SMILES CC(C)[C@@H](O)CC[C@@H](C)[C@H]1CC[C@H]2[C@@H]3CC=C4[C@@H](O)[C@@H](O)CC[C@]4(C)[C@H]3CC[C@]12C
- oxidized [NADPH--hemoprotein reductase]: GENERIC:11965; reactive part FMN (CHEBI:58210)
- H2O [water]: CHEBI:15377; formula H2O, charge 0; SMILES O
- H(+) [hydron]: CHEBI:15378; formula H, charge 1; SMILES [H+]
Reaction SMILES (left to right): [H][C@@]12C/C=C3/[C@@H](O)[C@@H](O)CC[C@]3(C)[C@@]1([H])CC[C@@]1(C)[C@@]2([H])CC[C@]1([H])[C@H](C)CCCC(C)C.CC1=C(C)C=C2C(=C1)NC1=C(NC(=O)NC1=O)N2C[C@H](O)[C@H](O)[C@H](O)COP(=O)([O-])[O-].O=O>>[H][C@@]12C/C=C3/[C@@H](O)[C@@H](O)CC[C@]3(C)[C@@]1([H])CC[C@@]1(C)[C@@]2([H])CC[C@]1([H])[C@H](C)CC[C@H](O)C(C)C.CC1=C(C)C=C2C(=C1)/N=C1/C(=O)[N-]C(=O)N=C1N2C[C@H](O)[C@H](O)[C@H](O)COP(=O)([O-])[O-].[H]O[H].[H+]
Status: approved, chemically balanced.

Enzymes curated in Swiss-Prot (2 proteins, 2 organisms):
- Homo sapiens (Human): CYP46A1, Cholesterol 24-hydroxylase (Q9Y6A2; physiological direction left-to-right; experimental; PMID:12077124)
- Mus musculus (Mouse): Cyp46a1, Cholesterol 24-hydroxylase (Q9WVK8; physiological direction left-to-right; by similarity)

Literature: PMID:12077124

These participants make up RHEA:46392: 4beta-hydroxycholesterol + reduced [NADPH--hemoprotein reductase] + O2 = 4beta,24S-dihydroxycholesterol + oxidized [NADPH--hemoprotein reductase] + H2O + H(+)
